An enzyme

## Reaction
- an ultra-long-chain fatty acyl-CoA + a sphingoid base = an ultra-long-chain ceramide + CoA

## Reactions in KEGG
- Acyl-CoA + Sphinganine <=> CoA + Dihydroceramide (R06517)
- Acyl-CoA + Sphingosine <=> CoA + N-Acylsphingosine (R01496)

## Substrates
- ultra-long-chain fatty acyl-CoA; sphingoid base

## Products
- ultra-long-chain ceramide; CoA

## Pathways
- Sphingolipid metabolism (map00600)
- Metabolic pathways (map01100)

This enzyme is ultra-long-chain ceramide synthase.
EC 2.3.1.298
Class: Transferases > Acyltransferases > Transferring groups other than aminoacyl groups
Systematic name: ultra-long-chain fatty acyl-CoA:sphingoid base N-acyltransferase
Also called: mammalian ceramide synthase 3; sphingoid base N-ultra-long-chain fatty acyl-CoA transferase; CERS3 (gene name)

## Comment
- Mammals have six ceramide synthases that exhibit relatively strict specificity regarding the chain-length of their acyl-CoA substrates. Ceramide synthase 3 (CERS3) is the only enzyme that is active with ultra-long-chain acyl-CoA donors (C28 or longer). It is active in the epidermis, where its products are incorporated into acylceramides. CERS3 also accepts (2R)-2-hydroxy fatty acids and omega-hydroxy fatty acids, and can accept very-long-chain acyl-CoA substrates (see EC 2.3.1.297, very-long-chain ceramide synthase). It can use multiple sphingoid bases including sphinganine, sphingosine, phytosphingosine, and (6R)-6-hydroxysphingosine.

## Orthologs
- very-long-chain ceramide synthase / ultra-long-chain ceramide synthase (CERS3, LASS3, K24622): human CERS3

## History
- EC 2.3.1.298 created 2019

## References
- Mizutani Y et al. LASS3 (longevity assurance homologue 3) is a mainly testis-specific (dihydro)ceramide synthase with relatively broad substrate specificity. Biochem J 398:531-8 (2006) PMID:16753040
- Mizutani Y et al. 2-Hydroxy-ceramide synthesis by ceramide synthase family: enzymatic basis for the preference of FA chain length. J Lipid Res 49:2356-64 (2008) PMID:18541923
- Jennemann R et al. Loss of ceramide synthase 3 causes lethal skin barrier disruption. Hum Mol Genet 21:586-608 (2012) PMID:22038835
- Mizutani Y et al. Cooperative Synthesis of Ultra Long-Chain Fatty Acid and Ceramide during Keratinocyte Differentiation. PLoS One 8:e67317 (2013) PMID:23826266
